References for The Helical Peptide-modified Pillar[5]arene Pore-forming (Pilararene) Family (TC 1.D.87)
============================================================

Ogoshi, T., S. Kanai, S. Fujinami, T.A. Yamagishi, and Y. Nakamoto. (2008). para-Bridged symmetrical pillar[5]arenes: their Lewis acid catalyzed synthesis and host-guest property. J. Am. Chem. Soc. 130: 5022-5023.
Strutt, N.L., R.S. Forgan, J.M. Spruell, Y.Y. Botros, and J.F. Stoddart. (2011). Monofunctionalized pillar[5]arene as a host for alkanediamines. J. Am. Chem. Soc. 133: 5668-5671.
Xin, P., Y. Sun, H. Kong, Y. Wang, S. Tan, J. Guo, T. Jiang, W. Dong, and C.P. Chen. (2017). A unimolecular channel formed by dual helical peptide modified pillar[5]arene: correlating transmembrane transport properties with antimicrobial activity and haemolytic toxicity. Chem Commun (Camb) 53: 11492-11495.